Kinetic measurements of one enzymatic reaction
Armoracia rusticana: peroxidase (EC 1.11.1.7), PRXC1B (P15232), PRXC1C (P15233). Source: Stereospecificity of horseradish peroxidase (PMID 15653431).
  forward direction

Reaction: H2O2 + DL-alpha-Methyldopa <-> 2 H2O + Oxidized donor (SABIO-RK)